tetralol
organism not stated, Comparative Toxicogenomics Database, MeSH C019106

Interactions in context:
- Budesonide inhibits the reaction [AKR1C4 protein results in increased reduction of tetralol] (PMID 21276783)
- flunisolide inhibits the reaction [AKR1C4 protein results in increased reduction of tetralol] (PMID 21276783)
